MNXR162506: Enoyl Coenzyme A Hydratase

Reaction: 2,6-dimethyl-trans-2-heptenoyl-CoA (MNXM744495) + H2O (WATER) = 3(S)-hydroxy-2(S),6-dimethyl-heptanoyl-CoA (MNXM744496)
Mass and charge balanced.
Compounds:
- 2,6-dimethyl-trans-2-heptenoyl-CoA (MNXM744495; vmhM:CE4799), C30H46N7O17P3S, charge -4, SMILES C/C(=C\CCC(C)C)C(=O)SCCN=C([O-])CCN=C([O-])[C@@H](O)C(C)(C)COP(=O)(O)OP(=O)(O)OC[C@@H]1O[C@H](N2C=NC3=C(N)N=CN=C32)[C@@H](O)[C@H]1OP(=O)([O-])[O-]
- H2O (WATER; mnx:WATER), H2O, charge 0, SMILES [H]O[H]
- 3(S)-hydroxy-2(S),6-dimethyl-heptanoyl-CoA (MNXM744496; vmhM:CE4800), C30H48N7O18P3S, charge -4, SMILES CC(C)CC[C@H](O)[C@H](C)C(=O)SCCN=C([O-])CCN=C([O-])[C@@H](O)C(C)(C)COP(=O)(O)OP(=O)(O)OC[C@@H]1O[C@H](N2C=NC3=C(N)N=CN=C32)[C@@H](O)[C@H]1OP(=O)([O-])[O-]

The same reaction in each source database:
- BiGG RE3193M (Enoyl Coenzyme A Hydratase): 3(S)-Hydroxy-2(S),6-Dimethyl-Heptanoyl Coenzyme A = H2O H2O + 2,6-Dimethyl-Trans-2-Heptenoyl Coenzyme A
- VMH RE3193M: Water + 2,6-dimethyl-trans-2-heptenoyl-CoA => 3(S)-hydroxy-2(S),6-dimethyl-heptanoyl-CoA
